Complex: Major Spliceosomal B-act-IV complex
Organism: Homo sapiens
Complex Portal accession: CPX-26454
Also called: Late B-act spliceosome complex
Assembly: Hetero-53 mer

Late-form of the activated B (B-act) spliceosome. B-act is activated but not catalytically primed; it is functionally blocked prior to the first catalytic step of splicing. The B to B-act to post-B-act transition involves at least six stages, pre-B-act, B-act-I, B-act-II, B-act-III, B-act-IV (this complex) and post-B-act. The spliceosome executes pre-mRNA splicing through a highly dynamic series of compositional and conformational transitions encompassing assembly, activation, catalysis and disassembly of a highly dynamic structure, involving the binding and release of the small nuclear RNAs (snRNA) and protein factors which remove intronic sequence from pre-mRNA. Spliceosome stages are characterized as E, A, B and remodelling of the pre-catalytic spliceosome (B complex) into the activated spliceosome (B-act) and subsequently, the catalytically activated spliceosome (C* complex) to carry out two RNA-catalysed transesterification reactions that lead to intron removal and splicing together of the flanking 5' and 3'-exons. B-act in humans bears little resemblance to the B complex. The B to B-act to C transitions involve extensive re-shuffling of spliceosome components; the B-act to C transition, propelled by the ATPase helicases is less dramatic compared to the B to B-act transition but involves a flux of considerably more proteins than the C to C* and P (post-catalytic spliceosome) to ILS (intron lariat spliceosome) transitions, which is driven by the ATPase/helicases DHX38 and DHX8, respectively.

Properties: U4 and U6 snRNP proteins (excepting U6 snRNA), including the LSM-RING proteins are lost or are under-represented (relative to the B complex) in B-act complexes. Activation of the B spliceosome (CPX-26429) is initiated by unwinding the U4/U6 duplex (CPX-26418) by the RNA helicase SNRNP200, destabilizing U4 snRNA, allowing U6 snRNP free to form short duplexes with U2 as well as U6 which together, coordinate the metal ions important for splicing catalysis. SNRNP200 driven remodelling, releases U4 snRNP and B-complex specific proteins and the recruitment of splicing factors, some IBC (CPX-8065) components, the NTC (CPX-5824) complex or specific components from it, following which, the B-act is subsequently remodelled by DHX16 (O60231) into the post-B-act complex.

Gene Ontology: mRNA splicing, via spliceosome (GO:0000398); spliceosomal complex (GO:0005681)

Components:
- precursor messenger RNA (CHEBI:139356), 1 copy
- RNF113A (E3 ubiquitin-protein ligase RNF113A, UniProt O15541), 1 copy
- PLRG1 (Pleiotropic regulator 1, UniProt O43660), 1 copy
- DHX16 (Pre-mRNA-splicing factor ATP-dependent RNA helicase DHX16, UniProt O60231), 1 copy
- AQR (RNA helicase aquarius, UniProt O60306), 1 copy
- CDC40 (Pre-mRNA-processing factor 17, UniProt O60508), 1 copy
- SF3B1 (Splicing factor 3B subunit 1, UniProt O75533), 1 copy
- BCAS2 (Pre-mRNA-splicing factor SPF27, UniProt O75934), 1 copy
- SYF2 (Pre-mRNA-splicing factor SYF2, UniProt O95926), 1 copy
- SNRPB2 (U2 small nuclear ribonucleoprotein B'', UniProt P08579), 1 copy
- SNRPA1 (U2 small nuclear ribonucleoprotein A', UniProt P09661), 1 copy
- SNRPB (Small nuclear ribonucleoprotein-associated proteins B and B', UniProt P14678), 2 copies
- BUD31 (Protein BUD31 homolog, UniProt P41223), 1 copy
- SNRPE (Small nuclear ribonucleoprotein E, UniProt P62304), 1 copy
- SNRPF (Small nuclear ribonucleoprotein F, UniProt P62306), 2 copies
- SNRPG (Small nuclear ribonucleoprotein G, UniProt P62308), 2 copies
- SNRPD1 (Small nuclear ribonucleoprotein Sm D1, UniProt P62314), 2 copies
- SNRPD2 (Small nuclear ribonucleoprotein Sm D2, UniProt P62316), 2 copies
- SNRPD3 (Small nuclear ribonucleoprotein Sm D3, UniProt P62318), 2 copies
- SF3A3 (Splicing factor 3A subunit 3, UniProt Q12874), 1 copy
- SF3B2 (Splicing factor 3B subunit 2, UniProt Q13435), 1 copy
- SNW1 (SNW domain-containing protein 1, UniProt Q13573), 1 copy
- EFTUD2 (116 kDa U5 small nuclear ribonucleoprotein component, UniProt Q15029), 1 copy
- SF3B3 (Splicing factor 3B subunit 3, UniProt Q15393), 1 copy
- SF3B4 (Splicing factor 3B subunit 4, UniProt Q15427), 1 copy
- PRPF8 (Pre-mRNA-processing-splicing factor 8, UniProt Q6P2Q9), 1 copy
- PHF5A (PHD finger-like domain-containing protein 5A, UniProt Q7RTV0), 1 copy
- PPIL4 (Peptidyl-prolyl cis-trans isomerase-like 4, UniProt Q8WUA2), 1 copy
- SNRNP40 (U5 small nuclear ribonucleoprotein 40 kDa protein, UniProt Q96DI7), 1 copy
- CDC5L (Cell division cycle 5-like protein, UniProt Q99459), 1 copy
- SF3B5 (Splicing factor 3B subunit 5, UniProt Q9BWJ5), 1 copy
- CRNKL1 (Crooked neck-like protein 1, UniProt Q9BZJ0), 1 copy
- CWC22 (Pre-mRNA-splicing factor CWC22 homolog, UniProt Q9HCG8), 1 copy
- XAB2 (Pre-mRNA-splicing factor SYF1, UniProt Q9HCS7), 1 copy
- RBM22 (Pre-mRNA-splicing factor RBM22, UniProt Q9NW64), 1 copy
- CWC15 (Spliceosome-associated protein CWC15 homolog, UniProt Q9P013), 1 copy
- PRPF19 (Pre-mRNA-processing factor 19, UniProt Q9UMS4), 4 copies
- PPIE (Peptidyl-prolyl cis-trans isomerase E, UniProt Q9UNP9), 1 copy
- SRRM2 (Serine/arginine repetitive matrix protein 2, UniProt Q9UQ35), 1 copy
- PPIL1 (Peptidyl-prolyl cis-trans isomerase-like 1, UniProt Q9Y3C6), 1 copy
- RNA URS00006767A8_9606, 1 copy
- RNA URS00006A1489_9606, 1 copy
- RNA URS000075BAAE_9606, 1 copy

PDB structures: 8I0U
Evidence: physical interaction evidence used in manual assertion (ECO:0000353); emdb:EMD-35110
References: PMID 29361316, PMID 29360106, PMID 39068178, PMID 30315277, PMID 36526860, PMID 31476650, PMID 38658629